Organism: Corynebacterium glutamicum ATCC 13032
Source: Abasy Atlas

Activated targets (3):
- prpC2 (cg0762), citrate synthase: strong evidence
- prpD2 (cg0759), propionate catabolism protein prpD: strong evidence
- prpB2 (cg0760), methylisocitric acid lyase: strong evidence

Regulon: prpR regulon
Regulator gene: cg0800
